unm_tx224 (ZFIN:ZDB-GENE-070117-478)
GO-CAM causal activity model. Organism: Danio rerio.

Annotated activities:
- ZDB-GENE-070117-478 acts causally upstream of or within trachea cartilage development [mutant phenotype: PMID 9007254]